Pathway figure: PKG regulation of TRPC current and signaling
Paper: TRP-ing up Heart and Vessels: Canonical Transient Receptor Potential Channels and Cardiovascular Disease. Janelle Rowell, et al. J Cardiovasc Transl Res. ;3(5):10.1007/s12265-010-9208-4. PMC3875464, F3
Automatic matches of the figure's words to Homo sapiens gene names (unchecked): C3, C6, RGS4, RGS2, TRPC1

Caption: Schematic of PKG regulation of TRPC current and signaling. Stretch, and Gaq/11 coupled activation (the latter via direct DAG stimulation, or indirectly via IP3 depletion of intracellular stores) activates the TRPC channel (TRPC1, 3, 6); many likely combining different isoforms into a heterotetramer. The resulting cation entry stimulates Ca2+/calmodulin (CaM) activation of calcineurin (Cn). Cn dephosphorylates NFAT, sending it to the nucleus where it can modify gene transcription. TRPC1, 3, 6 are sensitive to NFAT and are upregulated in this process. PKG can be activated by a nitric oxide synthase (NOS) pathway or natriuretic peptide (NP) pathway, likely within different intracellular pools. PKG in turn phosphorylates and activates RGS2/4 protein that can suppress Gaq/11 and thus TRPC activation, but also directly phosphorylates TRPC6 (and TRPC3) to inhibit channel conductance. This in turn blocks the positive NFAT feedback loop.
